Subunit: HLA-DQA2
Organism: Homo sapiens

Complexes listed under this subunit:
1. Class II MHC: HLA-DQA2, HLA-DOB [SIGNOR]
2. Class II MHC: HLA-DQA2, HLA-DMB [SIGNOR]
3. Class II MHC: HLA-DQA2, HLA-DQB1 [SIGNOR]
4. Class II MHC: HLA-DQA2, HLA-DPB1 [SIGNOR]
5. Class II MHC: HLA-DQA2, HLA-DQB2 [SIGNOR]
6. Class II MHC: HLA-DQA2, HLA-DRB4 [SIGNOR]
7. Class II MHC: HLA-DQA2, HLA-DRB3 [SIGNOR]
8. Class II MHC: HLA-DQA2, HLA-DRB5 [SIGNOR]